12 reactions in ModelSEED biochemistry, ordered through shared intermediates.

1. Isopentenyl-diphosphate delta3-delta2-isomerase (rxn00830): Isopentenyldiphosphate <=> DMAPP. EC 5.3.3.2; dG'0 -1.2 +/- 0.0 kcal/mol (openTECR)
2. GPPSYN-RXN (rxn01213): Isopentenyldiphosphate + DMAPP => PPi + Geranyldiphosphate. EC 2.5.1.1
3. Geranyl-diphosphate:isopentenyl-diphosphate geranyltrans-transferase (rxn01466): Isopentenyldiphosphate + Geranyldiphosphate => PPi + Farnesyldiphosphate. EC 2.5.1.10
4. chorismate pyruvate-lyase (4-hydroxybenzoate-forming) (rxn00966): Chorismate => Pyruvate + 4-Hydroxybenzoate. EC 4.1.3.40
5. 3-octaprenyl-4-hydroxybenzoate carboxy-lyase (rxn03393): H+ + 3-Octaprenyl-4-hydroxybenzoate => CO2 + 2-Octaprenylphenol. EC 4.1.1.-
6. R04987 (rxn03394): NADPH + O2 + H+ + 2-Octaprenylphenol => H2O + NADP + 2-Octaprenyl-6-hydroxyphenol. EC 1.14.13.-
7. S-adenosyl-L-methionine:3-(all-trans-octaprenyl)benzene-1,2-diol 2-O-methyltransferase (rxn03395): S-Adenosyl-L-methionine + 2-Octaprenyl-6-hydroxyphenol <=> S-Adenosyl-homocysteine + H+ + 2-Octaprenyl-6-methoxyphenol. EC 2.1.1.222
8. 2-OCTAPRENYL-6-METHOXYPHENOL-HYDROX-RXN.c (rxn17394): NADPH + O2 + H+ + 2-Octaprenyl-6-methoxyphenol => H2O + NADP + 2-Octaprenyl-6-methoxy-1,4-benzoquinol. EC 1.14.13.-
9. 2-OCTAPRENYL-METHOXY-BENZOQ-METH-RXN.c (rxn09039): S-Adenosyl-L-methionine + 2-Octaprenyl-6-methoxy-1,4-benzoquinol <=> S-Adenosyl-homocysteine + H+ + 2-Octaprenyl3-methyl-6-methoxy- 1,4-benzoquinol. EC 2.1.1.201
10. 2-octaprenyl-3-methyl-6-methoxy-1,4-benzoquinol hydroxylase (rxn20472): O2 + 2-Octaprenyl3-methyl-6-methoxy- 1,4-benzoquinol + Donor-H2 <=> H2O + 2-Octaprenyl-3-methyl-5-hydroxy-6-methoxy-1,4-benzoquinone + Acceptor. EC 1.14.-.-, 1.14.99.60
11. 5-demethylubiquinone-8 methyltransferase (rxn40674): S-Adenosyl-L-methionine + H+ + 2-Octaprenyl-3-methyl-5-hydroxy-6-methoxy-1,4-benzoquinone <=> S-Adenosyl-homocysteine + Ubiquinol-8. EC 2.1.1.64
12. 5-demethylubiquinone-8 methyltransferase (rxn08353): S-Adenosyl-L-methionine + 2-Octaprenyl-3-methyl-5-hydroxy-6-methoxy-1,4-benzoquinol <=> S-Adenosyl-homocysteine + H+ + Ubiquinol-8. EC 2.1.1.64

The MetaCyc pathway above is superpathway of ubiquinol-8 biosynthesis (prokaryotic).
Classes: Ubiquinol Biosynthesis; Quinol and Quinone Biosynthesis; Cofactor, Prosthetic Group, Electron Carrier, and Vitamin Biosynthesis
Contained in: superpathway of chorismate metabolism
Contains: 4-hydroxybenzoate biosynthesis II (bacteria); geranyl diphosphate biosynthesis; trans, trans-farnesyl diphosphate biosynthesis; ubiquinol-8 biosynthesis (prokaryotic)